MNXR180646: ferrocytochrome c recycle, chloroplast

Reaction: Cytochrome c3 = Cytochrome c2
Not balanced or not checked.
Compounds:
- Cytochrome c3 (MNXM731953; seedM:cpd00109), C42H42FeN8O8S2*4, charge -1, SMILES [*]NC(=O)[C@H](CSC(C)C1=C(C)C2=N/C1=C\C1=C(C)C(CCC(=O)[O-])=C3/C=C4\N=C(/C=C5/C(C)=C(C(C)SC[C@H](NC([*])=O)C(=O)N[*])/C(=C/2)N5[Fe+]N13)C(C)=C4CCC(=O)[O-])NC([*])=O
- Cytochrome c2 (MNXM731962; seedM:cpd00110), C42H42FeN8O8S2*4, charge -2, SMILES [*]NC(=O)[C@H](CSC(C)C1=C(C)C2=N/C1=C\C1=C(C)C(CCC(=O)[O-])=C3/C=C4\N=C(/C=C5/C(C)=C(C(C)SC[C@H](NC([*])=O)C(=O)N[*])/C(=C/2)N5[Fe]N13)C(C)=C4CCC(=O)[O-])NC([*])=O

The same reaction in each source database:
- ModelSEED rxn34343 (ferrocytochrome c recycle, chloroplast; R_CY_focytc_LPAREN_h_RPAREN_; ferrocytochrome c recycle): Cytochrome c3+ = Cytochrome c2+
